Pathway figure: Depiction of classical and nonclassical pathway to NF-kB (p65-p50 or RelBp52) translocation activation
Paper: Presenting a New Standard Drug Model for Turmeric and Its Prized Extract, Curcumin. Franco Cavaleri. Int J Inflam. 2018;2018:5023429. PMC5820622, F2
Possible Homo sapiens genes, matched automatically to the figure's text: GRB2, CD40, TIRAP, RAF1, TRAF3, TRAF2, TRAF6, IRAK4, RELB, TRADD, TLE4, MYD88, IK

Caption: Depiction of classical and nonclassical pathway to NF-kB (p65-p50 or RelBp52) translocation activation. Figure: schematic by Franco Cavaleri.
